Organism: Methylorubrum extorquens (strain PA1) (Methylobacterium extorquens)

Sub-pathway: lipid IV(A) from (3R)-3-hydroxytetradecanoyl-[acyl-carrier-protein] and UDP-N-acetyl-alpha-D-glucosamine
Step 6 of 6: Tetraacyldisaccharide 4'-kinase, gene lpxK (Mext_2969), UniProt A9W6S6, EC 2.7.1.130
  a lipid A disaccharide + ATP = a lipid IVA + ADP + H(+) [RHEA:67840]
  Evidence for the pathway: by sequence model

Pathway: lipid IV(A) biosynthesis (glycolipid biosynthesis) in Methylorubrum extorquens (strain PA1) (Methylobacterium extorquens).
